MNXR110884: alkene,NADH:oxygen oxidoreductase

Reaction: NADH + H(+) + propene + O2 = 1,2-epoxypropane + NAD(+) + H2O
Mass and charge balanced.
EC numbers: 1.14.13.69 (alkene monooxygenase)

The same reaction in each source database:
- KEGG R07194 (alkene,NADH:oxygen oxidoreductase): Propylene + NADH + H+ + Oxygen <=> 1,2-Epoxypropane + NAD+ + H2O
- MetaCyc RXN-9957: propene + dioxygen + NADH + H+ => 1,2-epoxypropane + H2O + NAD+
- Rhea 11792: propene + NADH + O2 + H(+) = 1,2-epoxypropane + NAD(+) + H2O
- ModelSEED rxn04973 (alkene,NADH:oxygen oxidoreductase; R07194): NADH + O2 + H+ + Propene = H2O + NAD + 1,2-Epoxypropane
- ModelSEED rxn25950 (alkene monooxygenase; RXN-9957.c; alkene epoxygenase; alkene,NADH:oxygen oxidoreductase): NADH + O2 + H+ + Propene = H2O + NAD + 12-EPOXYPROPANE
